Compound: Strictosamide
KEGG compound C16724

Properties:
* Formula: C26H30N2O8
* Exact mass: 498.2002
* Mol weight: 498.52

Reactions:
* 3-alpha(S)-Strictosidine <=> Strictosamide (R08487)
* Strictosamide <=> Pumiloside (R08488)

Pathways:
* Biosynthesis of various alkaloids (map00996)
* Biosynthesis of plant secondary metabolites (map01060)
* Biosynthesis of alkaloids derived from shikimate pathway (map01063)

Classification:
* Phytochemical compounds > Alkaloids > Alkaloids derived from tryptophan and anthranilic acid > Indole alkaloids

Cross-references:
* CAS: 23141-25-5
* PubChem: 96023248
* ChEBI: 80684
* KNApSAcK: C00032210
* J-GLOBAL: J412.421I
